MNXR196070: caffeine synthase

Reaction: S-adenosyl-L-homocysteine + H(+) + caffeine = (S)-S-adenosyl-L-methionine + theobromine
Mass and charge balanced.
EC numbers: 2.1.1.160 (caffeine synthase)

The same reaction in each source database:
- SABIO-RK 14238: S-Adenosyl-L-methionine + Theobromine = S-Adenosyl-L-homocysteine + Caffeine
